Candidate Homo sapiens genes, from OCR of the figure and alias matching: SERPINA4, PLCB3, PLCB4, PLCB1, PLCB2, PRKCA, PRKCE, PRKCG, PRKCH, PRKCQ, PRKCB, PRKCD, PRKCI, PRKCZ, PRKD3

Caption: Overview of the Gαq / PLCβ / Ca2+signaling pathway from ().
Paper: The Role of Phospholipase Cβ on the Plasma Membrane and Cytosol: How Modular Domains Enable Novel Functions. Suzanne Scarlata. Adv Biol Regul. ;73:100636-100636. PMC6732780, F1
Pathway figure: GAq / PLCB / Ca2+signaling pathway from ()
